SynGO synapse annotation of Syngr3
Organism: Mus musculus
Type: Gene Ontology causal activity model
Rationale: The authors developed an optical imaging assay in primary cell culture and first loaded the recycling synaptic vesicles with FM4-64 dye during 60 s of 20 Hz electrical stimulation (Gaffield and Betz, 2006; see Figure 7-figure supplement 1 for example images) and then monitored destaining with time-lapse fluorescence imaging during low frequency (0.2 Hz) stimulation in the absence of dye, followed by near complete destaining with a second 20 Hz train. The results indicate that destaining at 0.2Hz is significantly increased in synapses of different null mutants (SYP1,2 SNG1,3), most importantly between QKO and TKO + SNG3. Given other evidence in the same study (Fig 2-6), the data indicate that SNG3 is a negative regulator of exocytosis, and especially of fusogenicity, suggesting a role in the priming steps. Protein names; SYP1 = synaptophysin/SYP; SYP2 = synaptophysin-2 aka. synaptoporin/SYNPR; SYG1 = synaptogyrin-1/SYNGR1; SYG3 = synaptogyrin-3/SYNGR3.. Experimental description: synaptogyrin 3 antibody confirmed knockout of SNG3 (Fig 1, mouse line Jackson labs 008415) Synaptogyrin 3 antibody RRID:AB_2619752 Synaptic Sys. rabbit 1:1000
Gene products: Syngr3

Annotated activities:
1. activity of Syngr3 [PMID 31090538]
   part of: regulation of synaptic vesicle priming (occurs in hippocampal formation) [PMID 31090538]